Transport, Endoplasmic Reticular in Plasmodium knowlesi strain H
Subsystem of iAM_Pk459, a genome-scale metabolic model of Plasmodium knowlesi strain H. It holds 1 reaction.
The model file names no subsystems; reactions are grouped by the subsystem or pathway that their identifiers have in BiGG, VMH, KEGG or MetaCyc, so a group may be only a fragment of its pathway.

reaction | equation | compartment | EC | gene rule | PMID
Htr: H transporter, endoplasmic reticulum | H+ [cytosol] <-> H+ [endoplasmic reticulum] | several | - | - | -